emamectin benzoate
Trichoplusia ni, Comparative Toxicogenomics Database, MeSH C108024

Emamectin benzoate results in increased expression of protein:
- CASP3 (PMID 28601557)

Effects on cell and tissue processes:
- emamectin benzoate results in increased apoptotic process, in Cell Line, Transformed (PMID 28601557)
- emamectin benzoate results in decreased cell population proliferation, in Cell Line, Transformed (PMID 28601557)
- emamectin benzoate results in increased cellular response to DNA damage stimulus, in Cell Line, Transformed (PMID 28601557)
- emamectin benzoate results in increased reactive oxygen species biosynthetic process, in Cell Line, Transformed (PMID 28601557)
- Vitamin E inhibits the reaction [emamectin benzoate results in increased reactive oxygen species biosynthetic process], in Cell Line, Transformed (PMID 28601557)
